Organism: Homo sapiens
Source: UbiBrowser, known E3 ligase substrates

Substrates (4):
- ATP1B1 (ATPase Na+/K+ transporting subunit beta 1): PMID 31732153
- BCL2L1 (BCL2 like 1): PMID 29507230
- SLC12A2 (solute carrier family 12 member 2): PMID 41942761
- TNFRSF10B (TNF receptor superfamily member 10b): PMID 31889078

E3 family: RING
E3 ubiquitin ligase: RNF183 (ring finger protein 183)
